Pathway figure: Calcineurin in Reactive Astrocytes and the Interplay between Proinflammatory and Anti-Inflammatory Signals
Paper: Calcineurin in Reactive Astrocytes Plays a Key Role in the Interplay between Proinflammatory and Anti-Inflammatory Signals. Ana M. Fernandez, et al. J Neurosci. 2007 Aug 15;27(33):8745-8756. PMC6672188, F7
Candidate Homo sapiens genes, from OCR of the figure and alias matching: PPP3CA, NFKB2, REL, PPP3CC, PPP3R1, PPP3R2, PPP3CB, NFAT5, NFATC4, NFKB1, IGF1, RELA, RELB, NFATC1, NFATC2, NFATC3

Caption: Stages of the neuroinflammatory process in which astrocyte calcineurin may participate. Initiation, Inflammatory signals set in motion by the neuropathological process activate calcineurin, which in turn activate the canonical NFκB/NFAT pathway. Activation of local and peripheral proinflammatory mechanisms together with the recruitment of autocrine and paracrine neuroprotective mediators follows. The time course of this simultaneous anti-inflammatory and proinflammatory cascade may be critical to the eventual outcome of the inflammatory response. Both agonistic and antagonistic inflammatory signals are produced by reactive astrocytes and microglia, damaged neurons and activated endothelia, and eventually from peripheral cells recruited to the lesion site. Resolution, If already activated calcineurin is stimulated by signals such as IGF-I, a neuroprotective network is activated; Progression, if calcineurin continues to be activated by inflammatory signals, the inflammation proceeds and neurons die. Both phases may be reversibly interrelated depending on the time course of the pathological process. Mechanisms whereby calcineurin is recruited toward either inflammation or neuroprotection, which involve differential interactions with transcription factors such as PPARγ and GATA3 or proteasome degradation and which depend on the upstream signal stimulating calcineurin, warrant additional analysis.
